Organism: Homo sapiens
Category: Metabolic

Summary:
Metabolites of Etofamide are predicted with biotransformer.

Proteins:
Cytochrome P450 1A2 (CYP1A2, P05177); Cytochrome P450 3A4 (CYP3A4, P08684)

Compounds and other labels in the diagram:
Liver

References:
PMID 35536252, PMID 2575218, PMID 3755823, PMID 3462722, PMID 11181494, PMID 3460094, PMID 3267210

Pathway: Etofamide Predicted Metabolism Pathway (SMP0174799)